Pathway figure: Fatty Heart, Cardiac Damage, and Inflammation
Paper: Fatty Heart, Cardiac Damage, and Inflammation. Maria A. Guzzardi, et al. Rev Diabet Stud. 2011 Fall;8(3):403-417. PMC3280674, F1
Automatic matches of the figure's words to Homo sapiens gene names (unchecked): LPL, CD36, APOB, TG

Caption: FAs enter the cardiomyocyte through specific transporters, and they are converted to acyl-CoA by acyl-CoA synthethase (ACS). Acyl-CoAs might be used for β-oxidation (blue pathway), or they can be diverted to non-oxidative pathways, including esterification and TG synthesis (pink pathway) and formation of lipotoxic intermediates, namely ceramides (Cer) (bottom, green pathway). Reactive oxygen species (ROS) and diacylglycerol (DAG), resulting from oxidation or esterification, are also toxic intermediates. Intracellular TG may accumulate in lipoproteins (top left, purple pathway) to be eventually released in the circulation, or be hydrolyzed by adipose tissue triglyceride lipase (ATGL), leading to intracellular release of FA. Intracellular FAs can follow one of the pathways mentioned above, with further accumulation of cytotoxic molecules. Potentially toxic products are shown in orange. Abbreviations: Acyl-CoA: acyl coenzyme A. ACS: acyl-CoA synthetase. AGPAT: acyl glycerolphosphate acyltransferase. ApoB: apolipoprotein B. ATGL: adipose tissue triglyceride lipase. Cer: ceramide. CPT1: carnitine palmitoyl transferase-1. DAG: diacyloglycerol. DGAT1: diacylglycerol-acyltransferase 1. ER: endoplasmic reticulum. FA: fatty acid. FABP: fatty acid binding protein. FATP: fatty acid transport protein. GPAT: glycerolphosphate acyltransferase. HSL: hormone sensitive lipase. LpL: lipoproein lipase. m-/c-lipoprotein: cardiomyocyte released / circulating lipoprotein. MG: monoacylglycerol. Mit: mitochondrion. MTP: microsomal triglyceride transfer protein. PM: plasma membrane. ROS: reactive oxygen species. Sph: sphingosine. SPT: serine palmitoyl-transferase. TCA: tricarboxylic acid cycle. TG: triglyceride.
